Reaction: Geranylgeranyl diphosphate <-> Diphosphate + (-)-Cyatha-3,12-diene (SABIO-RK)

Hericium erinaceum: (-)-cyatha-3,12-diene synthase (EC 4.2.3.206), eriG (A0A1V0QSF1). Source: Discovery and Characterization of a New Family of Diterpene Cyclases in Bacteria and Fungi (PMID 28371074).
  Geranylgeranyl diphosphate => Diphosphate + (-)-Cyatha-3,12-diene; tissue mycelium; cofactor Mg2+; recombinant; 30 °C; Km(Geranylgeranyl diphosphate) 9.96e-05 M, concentration(unknown compound) 1.8 mg/ml, concentration(Mg2+) 0.005 M, Vmax 6.667e-08 mol s^-1 g^-1